Organism: Homo sapiens
Source: DisGeNet, disease

Members (9):
ATP5F1B, HMOX1, HSPA5, HSPA8, HYOU1, NQO1, P4HB, PDIA3, TBP

Category: SPINOCEREBELLAR ATAXIA 17